Organism: Homo sapiens

Receptors in cell-cell communication lists:
- CALCRL (Calcitonin gene-related peptide type 1 receptor): listed by Baccin 2019 (via LIANA), CellTalkDB, Cellinker (via LIANA), ConnectomeDB2025, Guide to Pharmacology (via LIANA), LIANA consensus, LRdb, NicheNet v1, NicheNet v2, OmniPath ligrecextra, Ramilowski 2015, connectomeDB2020, iTALK; secreted ligand; literature supported; stimulation; PMID 14615490, 21658025, 29059473, 32296767
- RAMP1 (Receptor activity-modifying protein 1): listed by Baccin 2019 (via LIANA), CellTalkDB, Cellinker (via LIANA), ConnectomeDB2025, Guide to Pharmacology (via LIANA), LIANA consensus, LRdb, NicheNet v1, NicheNet v2, OmniPath ligrecextra, Ramilowski 2015, connectomeDB2020, iTALK; secreted ligand; literature supported; stimulation; PMID 12684503, 30139742, 21658025
- CALCR (Calcitonin receptor): listed by Baccin 2019 (via LIANA), CellPhoneDB (via LIANA), CellTalkDB, Guide to Pharmacology (via LIANA), LIANA consensus, LRdb, NicheNet v1, NicheNet v2, OmniPath ligrecextra, Ramilowski 2015, connectomeDB2020, iTALK; secreted ligand; literature supported; stimulation; PMID 15692146, 21658025
- RAMP2 (Receptor activity-modifying protein 2): listed by CellTalkDB, Cellinker (via LIANA), ConnectomeDB2025, Guide to Pharmacology (via LIANA), LIANA consensus, LRdb, NicheNet v1, NicheNet v2, OmniPath ligrecextra, connectomeDB2020; secreted ligand; predicted; stimulation; PMID 32196115, 30139743, 30139742, 21658025, 20596793, 29059473
- RAMP3 (Receptor activity-modifying protein 3): listed by CellTalkDB, Cellinker (via LIANA), ConnectomeDB2025, Guide to Pharmacology (via LIANA), LIANA consensus, LRdb, NicheNet v1, NicheNet v2, OmniPath ligrecextra, connectomeDB2020; secreted ligand; predicted; stimulation; PMID 27013657, 30139742, 21658025, 20596793, 29059473, 32296767
- ADCYAP1R1 (Pituitary adenylate cyclase-activating polypeptide type I receptor): listed by CellTalkDB, LIANA consensus, LRdb, NicheNet v1, NicheNet v2, OmniPath ligrecextra; predicted; PMID 32196115
- ADRB2 (Beta-2 adrenergic receptor): listed by CellTalkDB, LIANA consensus, LRdb, NicheNet v1, NicheNet v2, OmniPath ligrecextra; predicted; PMID 32196115
- ADRB3 (Beta-3 adrenergic receptor): listed by CellTalkDB, LIANA consensus, LRdb, NicheNet v1, NicheNet v2, OmniPath ligrecextra; predicted; PMID 32196115
- GPR20 (G protein-coupled receptor 20): listed by CellTalkDB, LIANA consensus, LRdb, NicheNet v1, NicheNet v2, OmniPath ligrecextra; predicted; PMID 32196115
- GPR84 (G protein-coupled receptor 84): listed by CellTalkDB, LIANA consensus, LRdb, NicheNet v1, NicheNet v2, OmniPath ligrecextra; predicted; PMID 32196115
- PTH1R (Parathyroid hormone/parathyroid hormone-related peptide receptor): listed by CellTalkDB, LIANA consensus, LRdb, NicheNet v1, NicheNet v2, OmniPath ligrecextra; predicted; PMID 32196115
- TSHR (Thyrotropin receptor): listed by CellTalkDB, LIANA consensus, LRdb, NicheNet v1, NicheNet v2, OmniPath ligrecextra; predicted; PMID 32196115
- VIPR1 (Vasoactive intestinal polypeptide receptor 1): listed by CellTalkDB, LIANA consensus, LRdb, NicheNet v1, NicheNet v2, OmniPath ligrecextra; predicted; PMID 32196115
- CALCRL+RAMP2: listed by CellPhoneDB v5, OmniPath ligrecextra; Signaling by Adrenomedullin; ligand-receptor
- DCLK3 (Serine/threonine-protein kinase DCLK3): listed by Cellinker (via LIANA), LIANA consensus
- ADORA2A (Adenosine receptor A2a): listed by NicheNet v1; predicted
- ADORA2B (Adenosine receptor A2b): listed by NicheNet v1; predicted
- ADRB1 (Beta-1 adrenergic receptor): listed by NicheNet v1; predicted
- AVPR2 (Vasopressin V2 receptor): listed by NicheNet v1; predicted
- CALCRL+GPER1+RAMP3: listed by OmniPath ligrecextra
- CRHR1 (Corticotropin-releasing hormone receptor 1): listed by NicheNet v1; predicted
- CRHR2 (Corticotropin-releasing hormone receptor 2): listed by NicheNet v1; predicted
- DRD1 (Dopamine receptor D1): listed by NicheNet v1; predicted
- DRD5 (Dopamine receptor D5): listed by NicheNet v1; predicted
- FSHR (Follicle-stimulating hormone receptor): listed by NicheNet v1; predicted
- GCGR (Glucagon receptor): listed by NicheNet v1; predicted
- GHRHR (Growth hormone-releasing hormone receptor): listed by NicheNet v1; predicted
- GIPR (Gastric inhibitory polypeptide receptor): listed by NicheNet v1; predicted
- GLP1R (Glucagon-like peptide 1 receptor): listed by NicheNet v1; predicted
- GLP2R (Glucagon-like peptide 2 receptor): listed by NicheNet v1; predicted
- GPBAR1 (G protein-coupled bile acid receptor 1): listed by NicheNet v1; predicted
- GPR15 (G protein-coupled receptor 15): listed by NicheNet v1; predicted
- GPR150 (Probable G protein-coupled receptor 150): listed by NicheNet v1; predicted
- GPR176 (G protein-coupled receptor 176): listed by NicheNet v1; predicted
- GPR25 (C-X-C chemokine receptor GPR25): listed by NicheNet v1; predicted
- GPR27 (Probable G protein-coupled receptor 27): listed by NicheNet v1; predicted
- GPR45 (Probable G protein-coupled receptor 45): listed by NicheNet v1; predicted
- GPR83 (G protein-coupled receptor 83): listed by NicheNet v1; predicted
- HRH2 (Histamine H2 receptor): listed by NicheNet v1; predicted
- HTR4 (5-hydroxytryptamine receptor 4): listed by NicheNet v1; predicted
- HTR6 (5-hydroxytryptamine receptor 6): listed by NicheNet v1; predicted
- HTR7 (5-hydroxytryptamine receptor 7): listed by NicheNet v1; predicted
- LHCGR (Lutropin-choriogonadotropic hormone receptor): listed by NicheNet v1; predicted
- MC1R (Melanocyte-stimulating hormone receptor): listed by NicheNet v1; predicted
- MC2R (Adrenocorticotropic hormone receptor): listed by NicheNet v1; predicted
- MC3R (Melanocortin receptor 3): listed by NicheNet v1; predicted
- MC4R (Melanocortin receptor 4): listed by NicheNet v1; predicted
- MC5R (Melanocortin receptor 5): listed by NicheNet v1; predicted
- NPSR1 (Neuropeptide S receptor): listed by NicheNet v1; predicted
- PTGDR (Prostaglandin D2 receptor): listed by NicheNet v1; predicted
- PTGER2 (Prostaglandin E2 receptor EP2 subtype): listed by NicheNet v1; predicted
- PTGER4 (Prostaglandin E2 receptor EP4 subtype): listed by NicheNet v1; predicted
- PTGIR (Prostacyclin receptor): listed by NicheNet v1; predicted
- PTH2R (Parathyroid hormone 2 receptor): listed by NicheNet v1; predicted
- RAMP3+CALCRL+GPER1: listed by CellPhoneDB v5; Signaling by Adrenomedullin; ligand-receptor
- RHO (Rhodopsin): listed by NicheNet v1; predicted
- RXFP1 (Relaxin receptor 1): listed by NicheNet v1; predicted
- RXFP2 (Relaxin receptor 2): listed by NicheNet v1; predicted
- SCTR (Secretin receptor): listed by NicheNet v1; predicted
- TAAR1 (Trace amine-associated receptor 1): listed by NicheNet v1; predicted
- VIPR2 (Vasoactive intestinal polypeptide receptor 2): listed by NicheNet v1; predicted

Ligand: ADM2
Protein name: Protein ADM2